Candidate Homo sapiens genes, from OCR of the figure and alias matching: CXCR4, ICAM1, VCAM1

Caption: The PI3K/Akt signal pathway is crucial to SDF1/CXCR-mediated homing of endothelial progenitor cells (EPCs) after myocardiac infarction. Ischemia-associated cell death triggered by myocardiac infarction initiates an immune response by producing various cytokines, such as SDF-1. SDF-1 activates its corresponding receptor in circulating EPCs via activation of CXCR4. This binding in turn mediates the PI-3K/AKT signaling pathway that induces the progenitor cell migration toward myocardial infarcts to initiate the tissue repair by increasing CXCR4 and MMP-9 as well as cytoskeleton rearrangement. Either AMD3100, an inhibitor for CXCR4, or LY294002, an inhibitor for PI3K, can downregulate this signaling event.
Paper: Mechanisms for Progenitor Cell-Mediated Repair for Ischemic Heart Injury. Shengwen Calvin Li, et al. Curr Stem Cell Res Ther. 2012 Jan;7(1):2-14. PMC6544365, F1
Pathway figure: PI3K/Akt signal pathway is crucial to SDF1/CXCR-mediated homing of endothelial progenitor cells (EPCs) after myocardiac infarction
